Protein glutamine (cpd12140) in ModelSEED biochemistry

formula C6H9N3O3R2, charge 0, mass 173.0; SMILES *NC(=O)[C@H](CCC(N)=O)NC(*)=O

Synonyms: Protein L-glutamine

KEGG C02583

Consumed in:
- H2O + Protein glutamine <=> NH3 + Protein glutamate (rxn06194, EC 3.5.1.44)
- Alkylamine + Protein glutamine <=> NH3 + Protein N5-alkylglutamine (rxn06546, EC 2.3.2.13)